Glycolysis in Chlorobaculum parvum (strain DSM 263 / NCIMB 8327) (Chlorobium vibrioforme subsp. thiosulfatophilum)

Class: Carbohydrate degradation

Sub-pathway: D-glyceraldehyde 3-phosphate from glycerone phosphate
Step 1 of 1: Triosephosphate isomerase, gene tpiA (Cpar_1541), UniProt B3QPT6, EC 5.3.1.1
  D-glyceraldehyde 3-phosphate = dihydroxyacetone phosphate [RHEA:18585]
  Location: Cytoplasm
  Evidence for the pathway: by sequence model

Sub-pathway: pyruvate from D-glyceraldehyde 3-phosphate
Step 2 of 5: Phosphoglycerate kinase, gene pgk (Cpar_2077), UniProt B3QLX7, EC 2.7.2.3
  (2R)-3-phosphoglycerate + ATP = (2R)-3-phospho-glyceroyl phosphate + ADP [RHEA:14801]
  Location: Cytoplasm
  Evidence for the pathway: by sequence model
Step 3 of 5: 2,3-bisphosphoglycerate-dependent phosphoglycerate mutase, gene gpmA (Cpar_1493), UniProt B3QPN8, EC 5.4.2.11
  (2R)-2-phosphoglycerate = (2R)-3-phosphoglycerate [RHEA:15901]
  Function: Catalyzes the interconversion of 2-phosphoglycerate and 3-phosphoglycerate.
  Evidence for the pathway: by sequence model
Step 4 of 5: Enolase, gene eno (Cpar_1893), UniProt B3QQT2, EC 4.2.1.11
  (2R)-2-phosphoglycerate = phosphoenolpyruvate + H2O [RHEA:10164]
  Cofactors: Mg(2+)
  Location: Cytoplasm. Secreted. Cell surface
  Function: Catalyzes the reversible conversion of 2-phosphoglycerate (2-PG) into phosphoenolpyruvate (PEP). It is essential for the degradation of carbohydrates via glycolysis.
  Evidence for the pathway: by sequence model
